Cell type: granulocyte
Species: Mus musculus
Database: MetaMarkers
Tissue: bone marrow

Top markers by recurrence across datasets (200):
Ifitm6, Cd177, S100a8, S100a9, Lcn2, Ltf, Ngp, Camp, Lrg1, Plbd1, Mmp9, Mmp8, S100a6, Lgals3, Retnlg, Lyz2, Cybb, Pglyrp1, Itgb2l, C5ar1, Hp, Itgb2, Slpi, Itgam, Ly6c2,
C3, Mxd1, Fcgr3, Slfn1, Slfn4, Ceacam10, Orm1, Cd52, Tyrobp, Adpgk, Rflnb, Pygl, Gsn, Trem3, Mgst1, Dhrs7, Ceacam1, Ltb4r1, Sorl1, Syne1, Gda, Clec4a2, Anxa3, Cxcr2, Igsf6,
Plaur, 6430548M08Rik, Abhd5, Cd33, Mapk13, Pde2a, Septin5, Xdh, Ly6i, Timp2, Bst1, Asprv1, Il1b, Cd300ld, Tpd52, Ifitm1, Tmsb4x, Prdx5, Fcer1g, S100a11, Arhgdib, Lcp1, Rac2, Alox5ap, Anxa2,
Actb, Vasp, Ncf1, Cotl1, Flna, Cd9, Cnn2, Myl6, Ckap4, Coro1a, Glrx, Prr13, G6pdx, Ostf1, Dstn, Sh3bgrl3, Lst1, Actg1, Lsp1, Aldh2, Ptprc, Pgd, Actn1, Cebpe, Arpc2,
Gpsm3, Arpc5, Cpne3, Serpinb1a, Ncf2, Arrb2, Slfn2, Taldo1, Myo1f, Cd53, Gnai2, Myl12b, Scp2, St3gal5, Ncf4, Capg, Gmfg, Gsr, Glipr2, Rhog, Itm2b, Ifitm3, Fgr, Cdk2ap2, Tkt,
Lasp1, Tmcc1, Slc2a3, Pilra, Grina, Cd300lf, Calm1, Nfam1, Actr3, Vim, Cd63, Sem1, Fcnb, Iqgap1, Dgat1, Hdc, Zfp36, Pnkp, Mgst2, Txn1, Hck, Zyx, Pfn1, Nadk, Degs1,
Pxn, Lmo4, Rgs2, App, Lta4h, Klf2, Ccnd3, Sirpa, Cap1, Sh3bp5, Clec12a, Alox5, Ccr1, Sat1, Limd2, Gabarap, Cd44, Mettl9, Arpc3, Rasgrp4, Stk17b, Tmbim6, Rab3d, Hcst, G0s2,
Rbms1, Padi4, Msra, Ppp2r5a, Tmem154, Csf2ra, Ppm1m, Csf3r, Klf6, Aldh3b1, Agpat2, Tmem216, Id2, Anxa11, Msn, Lims1, Hk3, Crispld2, Sri, Sun2, Ltb, Mapk3, Ffar2, Rhou, Tcn2
